Curated chemical-gene interactions, Comparative Toxicogenomics Database
Organism: Mus musculus

Interactions in context:
- BCHE protein mutant form results in increased abundance of the compound (PMID 25814464)
- [BCHE protein mutant form results in increased hydrolysis of Cocaine] which results in increased abundance of the compound (PMID 25814464)

Compound: ecgonine methyl ester (MeSH C034524)
